Type: protein
Organism: Homo sapiens

Curated causal relations that act on it:
DEAF1 (Deformed epidermal autoregulatory factor 1 homolog) increases the expression of [this protein] by transcriptional regulation.
  Evidence (PMID 18826651; Homo sapiens, MCF-10A cell): Affymetrix gene profiling studies revealed [this protein] as a potential target gene and quantitative RT-PCR analysis confirmed that [this protein] was upregulated by Deaf-1 in immortalized mouse mammary epithelial cells.

SRGAP3 (SLIT-ROBO Rho GTPase-activating protein 3) down-regulates [this protein] (indirect).
  Evidence (PMID 12447388; Homo sapiens): Wrp binds directly to wave-1 through its src homology domain 3 and specifically inhibits rac function in vivo.

Regulated entity: RAC3
Identifier: P60763
Protein name: Ras-related C3 botulinum toxin substrate 3